Relations of Homo sapiens CDC42EP4 in Comparative Toxicogenomics Database, through Pathway Commons
Pathway Commons computed the links between genes from records about chemicals. Many just mean that two genes share a chemical or a treatment in the cited papers.

CDC42EP4 has its expression controlled by INS [PMID 28628672]; PPARA [PMID 19710929]; TGFB1 [PMID 30165855].
CDC42EP4 has its state changed by AQP7 [PMID 11972053, 32406909]; AQP9 [PMID 11972053, 19341753, 32406909]; AS3MT [PMID 28537708, 32406909]; CTSL [PMID 23968587, 32406909]; GSTO1 [PMID 16930657, 32406909]; PNP [PMID 12928150, 19248796, 32406909]; SLCO1B1 [PMID 16479312, 32406909].
CDC42EP4 is affected by (-)-demecolcine [PMID 23649840]; 17beta-estradiol [PMID 30165855]; 2-palmitoylglycerol [PMID 37199045]; 3-isobutyl-1-methyl-7H-xanthine [PMID 28628672]; Delta(9)-tetrahydrocannabinol [PMID 29691375]; FR900359 [PMID 37730182]; S-(1,2-dichlorovinyl)-L-cysteine [PMID 35811015]; Selenium [PMID 19244175]; Silver [PMID 26014281]; Vincristine [PMID 23649840]; acrolein [PMID 32699268]; all-trans-retinoic acid [PMID 33167477]; alpha-pinene [PMID 32699268]; arsenite(3-) [PMID 32406909]; benzo[a]pyrene [PMID 26238291, 27901495]; bisphenol A [PMID 25181051, 28628672, 30903817]; bisphenol F [PMID 28628672]; caffeine [PMID 35688186]; chloropicrin [PMID 26352163]; copper(II) sulfate [PMID 19549813]; coumarin [PMID 35688186]; cyclosporin A [PMID 20106945, 25562108]; dexamethasone [PMID 28628672]; ethyl methanesulfonate [PMID 23649840]; formaldehyde [PMID 23649840].
CDC42EP4 is affected by hexadecanoic acid [PMID 28073184]; hydrogen peroxide [PMID 23410634]; indometacin [PMID 28628672]; leflunomide [PMID 28988120]; menadione [PMID 23410634]; methyl methanesulfonate [PMID 23649840]; ozone [PMID 32699268]; perfluorooctanoic acid [PMID 26879310]; pirinixic acid [PMID 19710929]; sunitinib [PMID 31533062]; tert-butyl hydroperoxide [PMID 23410634]; urethane [PMID 28818685]; valproic acid [PMID 17292431, 25979313, 29154799]; volatile organic compound [PMID 32699268]; vorinostat [PMID 27188386].
CDC42EP4 is in a complex with G3BP1.